superpathway of asparagine biosynthesis (PWY0-1325)

Organism: Pseudomonas aeruginosa PAO1
Source: PAMDB

Proteins
probable asparagine synthetase (PA2084)

Metabolites
H2O; L-glutamine; L-glutamate; ATP; ammonium; L-aspartate; H+; L-asparagine; diphosphate; AMP